MNXR149330: N-carbamoyl-L-amino acid amidohydrolase

Reaction: CO2 (MNXM13) + an L-alpha-amino acid (MNXM381) + NH4(+) (MNXM729302) = an N-carbamoyl-L-alpha-amino acid (MNXM727436) + H2O (WATER)
Not balanced or not checked.
Compounds:
- CO2 (MNXM13; chebi:16526), CO2, charge 0, SMILES O=C=O
- an L-alpha-amino acid (MNXM381; chebi:59869), C2H4NO2*, charge 0, SMILES [*][C@H]([NH3+])C(=O)[O-]
- NH4(+) (MNXM729302; chebi:28938), H4N, charge 1, SMILES [H][N+]([H])([H])[H]
- an N-carbamoyl-L-alpha-amino acid (MNXM727436; chebi:58865), C3H4N2O3*, charge -1, SMILES [*][C@H](NC(N)=O)C(=O)[O-]
- H2O (WATER; mnx:WATER), H2O, charge 0, SMILES [H]O[H]
EC numbers: 3.5.1.87 (N-carbamoyl-L-amino-acid hydrolase)

The same reaction in each source database:
- KEGG R05782 (N-carbamoyl-L-amino acid amidohydrolase): N-Carbamoyl-L-amino acid + H2O <=> L-Amino acid + Ammonia + CO2
- MetaCyc 3.5.1.87-RXN: an N-carbamoyl-L-amino acid + H2O + 2 H+ => an L-amino acid + ammonium + CO2
- Rhea 17581: an N-carbamoyl-L-alpha-amino acid + H2O + 2 H(+) = an L-alpha-amino acid + NH4(+) + CO2
